Organism: Saccharomyces cerevisiae S288C
EC: 6.1.1.19
Location: Mitochondrion matrix
General function: Involved in nucleotide binding
Specific function: ATP + L-arginine + tRNA(Arg) = AMP + diphosphate + L-arginyl-tRNA(Arg)

Reactions
L-Arginine + Adenosine triphosphate + tRNA(Arg) => Adenosine monophosphate + Pyrophosphate + Arg-tRNA(Arg)

Metabolites
Adenosine monophosphate; Adenosine triphosphate; Pyrophosphate; L-Arginine

Gene Ontology
Component: cell part; intracellular part; cytoplasm
Function: nucleotide binding; ligase activity; binding; nucleoside binding; purine nucleoside binding; arginine-tRNA ligase activity; adenyl nucleotide binding; adenyl ribonucleotide binding; ATP binding; ligase activity, forming carbon-oxygen bonds; ligase activity, forming aminoacyl-tRNA and related compounds; catalytic activity; aminoacyl-tRNA ligase activity
Process: metabolic process; macromolecule metabolic process; cellular macromolecule metabolic process; RNA metabolic process; ncRNA metabolic process; biosynthetic process; tRNA metabolic process; tRNA aminoacylation; tRNA aminoacylation for protein translation; macromolecule biosynthetic process; cellular macromolecule biosynthetic process; translation; arginyl-tRNA aminoacylation

References
PMID 8091229

Protein: Arginyl-tRNA synthetase, mitochondrial (MSR1, YHR091C, UniProt P38714); also called Arginine--tRNA ligase, ArgRS